Pathway figure: NCAPG regulates the cell cycle and promotes cell proliferation through PI3K/AKT signaling pathway in cardio adenocarcinoma
Paper: NCAPG Induces Cell Proliferation in Cardia Adenocarcinoma via PI3K/AKT Signaling Pathway. Xinxin Zhang, et al. Onco Targets Ther. 2020;13:11315-11326. PMC7649252, F7

Caption: NCAPG regulates the cell cycle and promotes cell proliferation through PI3K/AKT signaling pathway in cardio adenocarcinoma. Pictorial representation of the outcome of our study.
